Reaction: tetradecanoyl-CoA (MNXM1104283) + diphosphate (MNXM11) + AMP (MNXM728294) = tetradecanoate (MNXM314) + ATP (MNXM3) + CoA (MNXM727276)
Mass and charge balanced.
Compounds:
- tetradecanoyl-CoA (MNXM1104283; chebi:57385), C35H58N7O17P3S, charge -4, SMILES CCCCCCCCCCCCCC(=O)SCCNC(=O)CCNC(=O)[C@H](O)C(C)(C)COP(=O)([O-])OP(=O)([O-])OC[C@H]1O[C@@H](N2C=NC3=C2N=CN=C3N)[C@H](O)[C@@H]1OP(=O)([O-])[O-]
- diphosphate (MNXM11; chebi:33019), HO7P2, charge -3, SMILES [H]OP(=O)([O-])OP(=O)([O-])[O-]
- AMP (MNXM728294; chebi:456215), C10H12N5O7P, charge -2, SMILES NC1=NC=NC2=C1N=CN2[C@@H]1O[C@H](COP(=O)([O-])[O-])[C@@H](O)[C@H]1O
- tetradecanoate (MNXM314; chebi:30807), C14H27O2, charge -1, SMILES CCCCCCCCCCCCCC(=O)[O-]
- ATP (MNXM3; chebi:30616), C10H12N5O13P3, charge -4, SMILES NC1=NC=NC2=C1N=CN2[C@@H]1O[C@H](COP(=O)([O-])OP(=O)([O-])OP(=O)([O-])[O-])[C@@H](O)[C@H]1O
- CoA (MNXM727276; chebi:57287), C21H32N7O16P3S, charge -4, SMILES CC(C)(COP(=O)([O-])OP(=O)([O-])OC[C@H]1O[C@@H](N2C=NC3=C2N=CN=C3N)[C@H](O)[C@@H]1OP(=O)([O-])[O-])[C@@H](O)C(=O)NCCC(=O)NCCS

The same reaction in each source database:
- BiGG: AMP C10H12N5O7P + Diphosphate + Tetradecanoyl-CoA (n-C14:0CoA) = ATP C10H12N5O13P3 + Coenzyme A + Tetradecanoate (n-C14:0)
- BiGG: AMP C10H12N5O7P + Diphosphate + Tetradecanoyl-CoA (n-C14:0CoA) = Coenzyme A + ATP C10H12N5O13P3 + Tetradecanoate (n-C14:0)
- Rhea: tetradecanoate + ATP + CoA = tetradecanoyl-CoA + AMP + diphosphate
- SABIO-RK: ATP + Coenzyme A + Myristic acid = Diphosphate + AMP + Myristoyl-CoA
- ModelSEED: ATP + CoA + Myristic acid = PPi + AMP + H+ + Myristoyl-CoA
- VMH: ATP + Coenzyme A + tetradecanoate (n-C14:0) => Diphosphate + AMP + Tetradecanoyl-CoA (n-C14:0CoA)
- VMH: ATP + Coenzyme A + tetradecanoate (n-C14:0) => AMP + Diphosphate + Tetradecanoyl-CoA (n-C14:0CoA)

Names: Fatty acid CoA ligase tetradecanoate; Fatty acid CoA ligase tetradecanoate peroxisomal; Long-Chain-Fatty-Acid Coenzyme A Ligase; acyl-coenzyme A ligase; ACS3; FAA1; LCFA synthetase; Long-chain-fatty-acid--CoA ligase 1; RXN-7904.c.metaexp.CPD-7836_TETRADECANOYL-COA; acyl coa transferase (c14:0); acyl coenzyme A synthetase; acyl-CoA ligase; acyl-CoA synthetase; acyl-activating enzyme; arachidonyl-CoA synthetase; fatty acid CoA ligase; fatty acid elongase; fatty acid thiokinase (long chain); fatty acyl-coenzyme A synthetase; fatty-acid--CoA ligase (tetradecanoate); lignoceroyl-CoA synthase; long chain fatty acyl-CoA synthetase; long-chain acyl CoA synthetase; long-chain acyl-CoA synthetase I; long-chain acyl-CoA synthetase II; long-chain acyl-coenzyme A synthetase; long-chain fatty acid:CoA ligase (AMP-forming); long-chain fatty acyl coenzyme A synthetase; long-chain-fatty-acid-CoA ligase; oleoyl-CoA synthetase; palmitoyl coenzyme A synthetase; palmitoyl-CoA ligase; palmitoyl-CoA synthase; pristanoyl-CoA synthetase; stearoyl-CoA synthetase; thiokinase; RXN-7904.x.metaexp.CPD-7836_TETRADECANOYL-COA; RXN-7904.d.metaexp.CPD-7836_TETRADECANOYL-COA; RXN-7904.m.metaexp.CPD-7836_TETRADECANOYL-COA; RXN-7904.v.metaexp.CPD-7836_TETRADECANOYL-COA
EC numbers: 6.2.1; 6.2.1.3 (long-chain-fatty-acid--CoA ligase)
Source identifiers: BiGG FACOAL140, BiGG FACOAL140p, BiGG HMR_2944, Rhea 33619, SABIO-RK 10952, ModelSEED rxn05736, ModelSEED rxn30375, ModelSEED rxn37327, ModelSEED rxn37331, ModelSEED rxn37336, VMH FACOAL140, VMH FACOAL140i, VMH HMR_2944
MetaNetX MNXR191004
